Organism: Homo sapiens
Source: UniProt family, family

Members (75):
- BFSP1, BFSP2, DES, GFAP, IFFO1, IFFO2, INA, KRT1, KRT10, KRT12, KRT13, KRT14, KRT15, KRT16, KRT17, KRT18, KRT19, KRT2, KRT20, KRT222, KRT23, KRT24, KRT25, KRT26, KRT27, KRT28, KRT3, KRT31, KRT32, KRT33A, KRT33B, KRT34, KRT35, KRT36, KRT37, KRT38, KRT39, KRT4, KRT40, KRT5, KRT6A, KRT6B, KRT6C, KRT7, KRT71, KRT72, KRT73, KRT74, KRT75, KRT76
- KRT77, KRT78, KRT79, KRT8, KRT80, KRT81, KRT82, KRT83, KRT84, KRT85, KRT86, KRT87P, KRT9, LMNA, LMNB1, LMNB2, LMNTD1, NEFH, NEFL, NEFM, NES, PRPH, SYNC, SYNM, VIM

Category: Intermediate filament